Bacteriophage probable baseplate hub protein
KEGG ortholog K06905
Symbol: D

[Functional classification]
* KEGG Orthology (KO) > Not Included in Pathway or Brite > Poorly characterized > Function unknown

[Genes in model organisms]
* Pseudomonas aeruginosa PAO1: PA0628

[Cross-references]
* COG: COG3500

[References]
* Christie GE et al. Programmed translational frameshift in the bacteriophage P2 FETUD tail gene operon. J Bacteriol 184:6522-31 (2002) doi:10.1128/JB.184.23.6522-6531.2002
